Regulated entity: MAPKAP1
Type: protein
Organism: Homo sapiens
Identifier: Q9BPZ7
Protein name: Target of rapamycin complex 2 subunit MAPKAP1

Curated causal relations that act on it:
- PIP3 (small molecule) up-regulates the activity of MAPKAP1 by chemical activation.
  Evidence (PMID 26293922; Homo sapiens): PtdIns(3,4,5)P3, but not other PtdInsPn species, interacts with SIN1-PH to release its inhibition on the mTOR kinase domain, thereby triggering mTORC2 activation
- AKT1 (RAC-alpha serine/threonine-protein kinase) up-regulates the activity of MAPKAP1 by phosphorylation at Thr86 (GIRRRSNtAQRLERL).
  Evidence (PMID 26235620; Mus musculus, MEF cell): Akt phosphorylates SIN1 at T86, enhancing mTORC2 kinase activity, which leads to phosphorylation of Akt S473 by mTORC2, thereby catalyzing full activation of Akt.
- RPS6KB1 (Ribosomal protein S6 kinase beta-1) down-regulates the activity of MAPKAP1 by phosphorylation.
  Evidence (PMID 24161930; Homo sapiens): Consistently, we detected in vivo Sin1 phosphorylation triggered by S6K1 and to a lesser extent, Akt1, but not other characterized AGC kinases (XREF_FIG and XREF_SUPPLEMENTARY). Here we report that phosphorylation of Sin1 at Thr 86 and Thr 398 suppresses mTORC2 kinase activity by dissociating Sin1 from mTORC2.